Text mining of the figure suggests these Homo sapiens genes: EIF4A1, EIF4A2, EIF4A3, RPS6KB1, MTOR, RPTOR, HFM1, MYC, MAPKAP1, RICTOR, MLST8, GSK3A, GSK3B, AKT1, AKT2, AKT3, MXD1, MAD1L1, WTAP, MXI1

Caption: The complex regulation of cMyc downstream from mTORC1. (A) Upregulation of cMyc translation via increased eIF4A RNA helicase activity through the eIF4B–S6K pathway to resolve highly structured 5′ UTRs of Myc mRNA. (B) Enhanced cMyc activity through destabilization of MXD2 mRNA by mTORC1-mediated m6A modification. (C) Increased cMyc activity through the degradation of MAD1, the negative regulator of Myc, via mTORC1–S6K-mediated phosphorylation. (D) Induction of cMyc stability through the suppression of GSK3 nuclear translocation by mTORC1. (E) Growth factor or nutrient activation of AKT suppresses GSK3-mediated cMyc degradation through GSK3 phosphorylation. (Figure created with BioRender.com.)
Paper: mTORC1, the maestro of cell metabolism and growth. Long He, et al. Genes Dev. 2025 Jan 1;39(1-2). PMC11789495, F4
Pathway figure: Complex regulation of cMyc downstream from mTORC1
